Regulon: UreR regulon
Organism: Burkholderia sp. 383
Source: RegPrecise 3
Regulator type: Transcription factor
Size: 4 genes in 2 operons
Method: comparative genomics reconstruction; positions are relative to the first gene's start codon
Regulator family: GntR/Others
Regulator locus tag: Bcep18194_A3731
Regulog: UreR - Burkholderia

Regulated operons:
Operon dctA-allH-ureH
  Sites: GCCGGTCTGACCGGC at -229 (score 4.9); ACTGGTCTTACCAGT at -56 (score 5.7)
  dctA (Bcep18194_A3732): C4-dicarboxylate transport protein
  allH (Bcep18194_A3733): Allantoicase (EC 3.5.3.4)
  ureH (Bcep18194_A3734): Ureidoglycolate hydrolase (EC 3.5.3.19)
Operon ureR
  Sites: ACTGGTAAGACCAGT at -201 (score 5.7); GCCGGTCAGACCGGC at -28 (score 4.9)
  ureR (Bcep18194_A3731): Transcriptional regulator, GntR family
